Curated chemical-gene interactions, Comparative Toxicogenomics Database
Organism: organism not stated

Interactions in context:
- the compound binds to and results in decreased activity of EDNRA protein (PMID 15580650)

Compound: TBC 3214 (MeSH C424912)
